# Mavs-Traf3-Tbk1-Tank complex
Organism: Mus musculus
Source: CORUM 5.0

Subunits:
Mavs
Tank
Tbk1
Traf3